DERL1
Type: protein
Organism: Homo sapiens
Identifier: Q9BUN8
Protein name: Derlin-1

Curated causal relations that act on it:
- SELENOS (Selenoprotein S) up-regulates the activity of DERL1 by binding.
  Evidence (PMID 15215856; Homo sapiens, HeLa cell): VIMP mediates p97 binding to hDerlin-1. these data suggest that Derlin-1 and VIMP form a membrane protein complex that serves as a receptor for p97.
- VCP (Transitional endoplasmic reticulum ATPase) up-regulates the activity of DERL1 by binding.
  Evidence (PMID 15215856; Homo sapiens, HeLa cell): VIMP mediates p97 binding to hDerlin-1. these data suggest that Derlin-1 and VIMP form a membrane protein complex that serves as a receptor for p97.
- SOD1 (Superoxide dismutase [Cu-Zn]) down-regulates the activity of DERL1 by binding.
  Evidence (PMID 18519638; Homo sapiens, HEK-293 cell; P00441:p.Gly94Ala (mutation causing interaction); P00441:p.Gly86Arg (mutation causing interaction); P00441:p.Ala5Val (mutation causing interaction)): Various proteins involved in ERAD have been identified recently (Meusser et al. 2005). Among them, components of the retro-translocation machinery including ATPase p97, its cofactors Ufd1 and Npl4, and the ER membrane proteins Derlin-1 and VIMP are of key importance to ERAD function  Here we show that SOD1(mut) specifically interacted with Derlin-1, a component of endoplasmic reticulum (ER)-associated degradation (ERAD) machinery and triggered ER stress through dysfunction of ERAD.